Possible Homo sapiens genes, matched automatically to the figure's text: BCR, CD19, LYN, SYK, BLNK, BTK, PLCG2, MTOR

Caption: BCR signaling pathway and mechanism of action of BTKi. B-cell receptors consist of transmembrane immunoglobulin (Igα/β) and CD19, which are responsible for antigen recognition and activation of downstream signaling cascades. IP3-Ca2+-NFAT pathway: promotes Ca2+ release, activates NFAT (nuclear factor-activated T cells), and regulates gene transcription. DAG-PKC pathway: activation of PKC (protein kinase C), further activation of NF-κB and MAPK/ERK, regulation of inflammatory response and cell survival. PI3K-AKT-mTOR pathway: promotes B cell survival and metabolic regulation through AKT and mTOR. BTKi inhibits BTK activity by covalently or non-covalently binding to Cys-481 (cysteine-481), blocking BCR signaling and inhibiting B cell survival. Image created with BioRender.com (accessed on 9 May 2025)
Paper: Investigation of the mechanism of hypertension caused by BTKi in the treatment of hematologic diseases. Jiayi Xu, et al. Front Pharmacol. 2025;16(NA). PMC12123228, F1
Pathway figure: BCR signaling pathway and mechanism of action of BTKi
